One subsystem of Published model iCB925, a genome-scale metabolic model of an organism that the file does not name: 1 reaction and 1 gene.
The model file names no subsystems; reactions are grouped by the subsystem or pathway that their identifiers have in BiGG, VMH, KEGG or MetaCyc, so a group may be only a fragment of its pathway.

1. PSLP
   h2o + slp-L -> pi + sl-L  (cytoplasm)
   Genes: Cbei_0040

Subsystem: Coenzyme M Biosynthesis